Organism: Escherichia coli K-12 MG1655
General function: DNA binding
Specific function: Binds to DNA and alters its conformation. May be involved in regulation of gene expression, nucleoid organization and DNA protection.

Gene Ontology
Function: bacterial nucleoid; cytoplasm; DNA binding

Protein: Nucleoid-associated protein YbaB (ybaB, b0471, UniProt P0A8B5)